MNXR102865: Phosphatidylinositol phospholipase C (C18:2,C18:1)

Reaction: 1D-myo-inositol 1-phosphate + Diacylglycerol (homo sapiens, C18:2, C18:1) = Phosphatidylinositol (homo sapiens, C18:2, C18:1) + H2O
Not balanced or not checked.
Compounds:
- 1D-myo-inositol 1-phosphate (MNXM1364687; chebi:58433), C6H11O9P, charge -2, SMILES O=P([O-])([O-])O[C@@H]1[C@H](O)[C@H](O)[C@@H](O)[C@H](O)[C@H]1O
- Diacylglycerol (homo sapiens, C18:2, C18:1) (MNXM146269; biggM:dag_hs_18_2_18_1)
- Phosphatidylinositol (homo sapiens, C18:2, C18:1) (MNXM147286; biggM:pail_hs_18_2_18_1)
- H2O (WATER; mnx:WATER), H2O, charge 0, SMILES [H]O[H]

The same reaction in each source database:
- BiGG PIPLC_18_2_18_1 (Phosphatidylinositol phospholipase C (C18:2,C18:1)): H+ + 1D-myo-Inositol 1-phosphate + Diacylglycerol (homo sapiens, C18:2, C18:1) = H2O H2O + Phosphatidylinositol (homo sapiens, C18:2, C18:1)
